Aldicarb (part 2 of 2)
Caenorhabditis elegans, Comparative Toxicogenomics Database, MeSH D000448

- SYD-2 protein affects the reaction [DGK-1 gene mutant form results in increased susceptibility to Aldicarb] (PMID 16049479)
- T08B1.4 protein affects the reaction [DGK-1 gene mutant form results in increased susceptibility to Aldicarb] (PMID 16049479)
- T20F5.7 protein affects the reaction [DGK-1 gene mutant form results in increased susceptibility to Aldicarb] (PMID 16049479)
- T27A3.5 protein affects the reaction [DGK-1 gene mutant form results in increased susceptibility to Aldicarb] (PMID 16049479)
- T28D6.6 protein affects the reaction [DGK-1 gene mutant form results in increased susceptibility to Aldicarb] (PMID 16049479)
- TAM-1 protein affects the reaction [DGK-1 gene mutant form results in increased susceptibility to Aldicarb] (PMID 16049479)
- TBC-7 protein affects the reaction [DGK-1 gene mutant form results in increased susceptibility to Aldicarb] (PMID 16049479)
- TNSL-1 protein affects the reaction [DGK-1 gene mutant form results in increased susceptibility to Aldicarb] (PMID 16049479)
- TXT-1 protein affects the reaction [DGK-1 gene mutant form results in increased susceptibility to Aldicarb] (PMID 16049479)
- UBC-25 protein affects the reaction [DGK-1 gene mutant form results in increased susceptibility to Aldicarb] (PMID 16049479)
- UNC-10 protein affects the reaction [DGK-1 gene mutant form results in increased susceptibility to Aldicarb] (PMID 16049479)
- UNC-115 protein affects the reaction [DGK-1 gene mutant form results in increased susceptibility to Aldicarb] (PMID 16049479)
- UNC-13 protein affects the reaction [DGK-1 gene mutant form results in increased susceptibility to Aldicarb] (PMID 16049479)
- UNC-17 protein affects the reaction [DGK-1 gene mutant form results in increased susceptibility to Aldicarb] (PMID 16049479)
- UNC-18 protein affects the reaction [DGK-1 gene mutant form results in increased susceptibility to Aldicarb] (PMID 16049479)
- UNC-2 protein affects the reaction [DGK-1 gene mutant form results in increased susceptibility to Aldicarb] (PMID 16049479)
- UNC-36 protein affects the reaction [DGK-1 gene mutant form results in increased susceptibility to Aldicarb] (PMID 16049479)
- UNC-68 protein affects the reaction [DGK-1 gene mutant form results in increased susceptibility to Aldicarb] (PMID 16049479)
- UNC-78 protein affects the reaction [DGK-1 gene mutant form results in increased susceptibility to Aldicarb] (PMID 16049479)
- VPS-32.2 protein affects the reaction [DGK-1 gene mutant form results in increased susceptibility to Aldicarb] (PMID 16049479)
- WWP-1 protein affects the reaction [DGK-1 gene mutant form results in increased susceptibility to Aldicarb] (PMID 16049479)
- Y81G3A.1 protein affects the reaction [DGK-1 gene mutant form results in increased susceptibility to Aldicarb] (PMID 16049479)
- ZIG-7 protein affects the reaction [DGK-1 gene mutant form results in increased susceptibility to Aldicarb] (PMID 16049479)
- DID-2 protein affects the susceptibility to Aldicarb (PMID 16049479)
- DIG-1 protein affects the susceptibility to Aldicarb (PMID 16049479)
- DUO-2 protein affects the susceptibility to Aldicarb (PMID 16049479)
- DYB-1 gene mutant form results in increased susceptibility to Aldicarb (PMID 14499607)
- DYS-1 gene mutant form results in increased susceptibility to Aldicarb (PMID 14499607)
- DYS-1 protein affects the susceptibility to Aldicarb (PMID 16049479)
- EEL-1 protein affects the susceptibility to Aldicarb (PMID 16049479)
- EGL-10 protein affects the susceptibility to Aldicarb (PMID 16049479)
- EGL-15 protein affects the reaction [arsenite results in decreased susceptibility to Aldicarb] (PMID 30782598)
- EGL-15 protein affects the reaction [SKN-1 protein affects the susceptibility to Aldicarb] (PMID 30782598)
- EGL-15 protein affects the reaction [SPHK-1 protein affects the susceptibility to Aldicarb] (PMID 30782598)
- EGL-17 protein affects the reaction [arsenite results in decreased susceptibility to Aldicarb] (PMID 30782598)
- EGL-21 protein affects the susceptibility to Aldicarb (PMID 16049479)
- EGL-3 gene mutant form results in decreased susceptibility to [Aldicarb co-treated with phorbol] (PMID 16049479)
- EGL-3 protein affects the susceptibility to Aldicarb (PMID 16049479)
- EGL-30 gene mutant form results in decreased susceptibility to Aldicarb (PMID 10985349, 16272411)
- EGL-30 protein affects the susceptibility to Aldicarb (PMID 16049479)
- EGL-8 protein affects the susceptibility to Aldicarb (PMID 16049479)
- EHS-1 gene mutant form results in decreased susceptibility to Aldicarb (PMID 11483962, 17942601)
- EPIC-1 protein affects the susceptibility to Aldicarb (PMID 16049479)
- F18F11.4 protein affects the susceptibility to Aldicarb (PMID 16049479)
- F35A5.8 protein affects the susceptibility to Aldicarb (PMID 16049479)
- FER-1 gene mutant form results in decreased susceptibility to [Aldicarb co-treated with phorbol] (PMID 16049479)
- FKH-8 protein affects the susceptibility to Aldicarb (PMID 16049479)
- FSHR-1 gene mutant form results in decreased susceptibility to [Aldicarb co-treated with phorbol] (PMID 16049479)
- FSHR-1 protein affects the susceptibility to Aldicarb (PMID 16049479)
- GAKH-1 protein affects the susceptibility to Aldicarb (PMID 16049479)
- GAR-1 gene mutant form results in decreased susceptibility to Aldicarb (PMID 12954868)
- GAS-1 gene mutant form results in decreased susceptibility to Aldicarb (PMID 11278828)
- GEI-18 protein affects the susceptibility to Aldicarb (PMID 16049479)
- GLR-4 protein affects the susceptibility to Aldicarb (PMID 16049479)
- GOA-1 gene mutant form results in increased susceptibility to Aldicarb (PMID 16272411)
- GSA-1 protein affects the susceptibility to Aldicarb (PMID 16049479)
- GSK-3 protein affects the susceptibility to Aldicarb (PMID 16049479)
- GSP-1 protein affects the susceptibility to Aldicarb (PMID 16049479)
- HPK-1 protein affects the susceptibility to Aldicarb (PMID 16049479)
- IDA-1 gene mutant form results in decreased susceptibility to Aldicarb (PMID 15044551)
- INS-22 protein affects the susceptibility to Aldicarb (PMID 16049479)
- INX-10 protein affects the susceptibility to Aldicarb (PMID 16049479)
- INX-15 protein affects the susceptibility to Aldicarb (PMID 16049479)
- INX-16 protein affects the susceptibility to Aldicarb (PMID 16049479)
- ITSN-1 gene mutant form results in increased susceptibility to Aldicarb (PMID 17942601)
- K10B4.3 protein affects the susceptibility to Aldicarb (PMID 16049479)
- LET-60 gene mutant form results in decreased susceptibility to [Aldicarb co-treated with phorbol] (PMID 16049479)
- LET-70 protein affects the susceptibility to Aldicarb (PMID 16049479)
- LET-756 protein affects the reaction [arsenite results in decreased susceptibility to Aldicarb] (PMID 30782598)
- LNP-1 gene mutant form results in decreased susceptibility to Aldicarb (PMID 18279315)
- LRP-1 mutant form results in increased susceptibility to Aldicarb (PMID 22363792)
- LYPLA2 protein affects the susceptibility to Aldicarb (PMID 16049479)
- MAX-2 protein affects the susceptibility to Aldicarb (PMID 16049479)
- MIG-32 protein affects the susceptibility to Aldicarb (PMID 16049479)
- MIRO-3 protein affects the susceptibility to Aldicarb (PMID 16049479)
- MRP-5 protein affects the susceptibility to Aldicarb (PMID 16049479)
- MTH-2 protein affects the susceptibility to Aldicarb (PMID 16049479)
- MYO-6 protein affects the susceptibility to Aldicarb (PMID 16049479)
- NAB-1 protein affects the susceptibility to Aldicarb (PMID 16049479)
- NASP-1 protein affects the susceptibility to Aldicarb (PMID 16049479)
- NEP-13 protein affects the susceptibility to Aldicarb (PMID 16049479)
- NLG-1 results in increased susceptibility to Aldicarb (PMID 23638761)
- NLP-12 protein affects the susceptibility to Aldicarb (PMID 16049479)
- NPP-6 protein affects the susceptibility to Aldicarb (PMID 16049479)
- NRX-1 results in decreased susceptibility to Aldicarb (PMID 23638761)
- OSM-9 gene mutant form results in decreased susceptibility to [Aldicarb co-treated with phorbol] (PMID 16049479)
- PAR-3 protein affects the susceptibility to Aldicarb (PMID 16049479)
- PAR-5 protein affects the susceptibility to Aldicarb (PMID 16049479)
- PBO-1 protein affects the susceptibility to Aldicarb (PMID 16049479)
- PDHK-2 protein affects the susceptibility to Aldicarb (PMID 16049479)
- PEPT-1 protein affects the susceptibility to Aldicarb (PMID 16049479)
- PKC-1 gene mutant form results in decreased susceptibility to Aldicarb (PMID 17128266)
- PKC-1 gene mutant form results in decreased susceptibility to [Aldicarb co-treated with phorbol] (PMID 16049479)
- PMK-1 protein affects the susceptibility to Aldicarb (PMID 30782598)
- PPM-1.H protein affects the susceptibility to Aldicarb (PMID 16049479)
- PRK-2 gene mutant form results in decreased susceptibility to [Aldicarb co-treated with phorbol] (PMID 16049479)
- PRX-2 protein affects the susceptibility to Aldicarb (PMID 16049479)
- PXN-2 protein affects the susceptibility to Aldicarb (PMID 16049479)
- RAB-10 protein affects the susceptibility to Aldicarb (PMID 16049479)
- RAB-3 gene mutant form results in decreased susceptibility to [Aldicarb co-treated with phorbol] (PMID 16049479)
- RAB-3 protein affects the susceptibility to Aldicarb (PMID 16049479)
- RBF-1 protein affects the susceptibility to Aldicarb (PMID 16049479)
- RFIP-2 protein affects the susceptibility to Aldicarb (PMID 16049479)
- RIC-19 gene mutant form results in decreased susceptibility to Aldicarb (PMID 11029035)
- RIC-4 gene mutant form results in decreased susceptibility to [Aldicarb co-treated with phorbol] (PMID 16049479)
- RIC-4 protein affects the susceptibility to Aldicarb (PMID 16049479)
- RIC-8 gene mutant form results in decreased susceptibility to Aldicarb (PMID 10985349)
- RLE-1 protein affects the susceptibility to Aldicarb (PMID 16049479)
- RPT-3 protein affects the susceptibility to Aldicarb (PMID 16049479)
- RSKN-2 protein affects the susceptibility to Aldicarb (PMID 16049479)
- SBT-1 gene mutant form results in decreased susceptibility to [Aldicarb co-treated with phorbol] (PMID 16049479)
- SBT-1 protein affects the susceptibility to Aldicarb (PMID 16049479)
- SEM-5 protein affects the susceptibility to Aldicarb (PMID 30782598)
- SER-7 protein affects the susceptibility to Aldicarb (PMID 16049479)
- SKN-1 protein affects the reaction [WDR-23 protein affects the susceptibility to Aldicarb] (PMID 23555279)
- SKN-1 protein affects the susceptibility to Aldicarb (PMID 30782598)
- SKR-7 protein affects the susceptibility to Aldicarb (PMID 16049479)
- SLC-36.2 protein affects the susceptibility to Aldicarb (PMID 16049479)
- SLMP-1 protein affects the susceptibility to Aldicarb (PMID 16049479)
- SMAP-1 protein affects the susceptibility to Aldicarb (PMID 16049479)
- SMG-1 gene mutant form results in decreased susceptibility to [Aldicarb co-treated with phorbol] (PMID 16049479)
- SNB-1 gene mutant form results in decreased susceptibility to Aldicarb (PMID 16522630)
- SNB-1 gene mutant form results in decreased susceptibility to [Aldicarb co-treated with phorbol] (PMID 16049479)
- SNB-1 protein affects the susceptibility to Aldicarb (PMID 16049479)
- SNB-1 protein mutant form inhibits the reaction [UNC-17 gene mutant form results in decreased susceptibility to Aldicarb] (PMID 22560997)
- SNF-11 protein affects the susceptibility to Aldicarb (PMID 15542610)
- SNN-1 protein affects the susceptibility to Aldicarb (PMID 16049479)
- SNT-1 gene mutant form results in decreased susceptibility to Aldicarb (PMID 17487159)
- SOC-1 protein affects the reaction [arsenite results in decreased susceptibility to Aldicarb] (PMID 30782598)
- SOC-2 protein affects the reaction [arsenite results in decreased susceptibility to Aldicarb] (PMID 30782598)
- SOC-2 protein affects the susceptibility to Aldicarb (PMID 30782598)
- SOS-1 gene mutant form results in decreased susceptibility to [Aldicarb co-treated with phorbol] (PMID 16049479)
- SOS-1 protein affects the reaction [arsenite results in decreased susceptibility to Aldicarb] (PMID 30782598)
- SPHK-1 protein affects the susceptibility to Aldicarb (PMID 16049479, 30782598)
- SRPA-72 protein affects the susceptibility to Aldicarb (PMID 16049479)
- STN-1 gene mutant form results in increased susceptibility to Aldicarb (PMID 14499607)
- TAF-5 protein affects the susceptibility to Aldicarb (PMID 16049479)
- TAM-1 protein affects the susceptibility to Aldicarb (PMID 16049479)
- TAP-1 protein affects the susceptibility to Aldicarb (PMID 16049479)
- TBC-7 protein affects the susceptibility to Aldicarb (PMID 16049479)
- TOM-1 gene mutant form results in increased susceptibility to Aldicarb (PMID 16522630, 17487159)
- ULP-4 protein affects the susceptibility to Aldicarb (PMID 16049479)
- UNC-10 gene mutant form results in decreased susceptibility to Aldicarb (PMID 17487159)
- UNC-10 gene mutant form results in decreased susceptibility to [Aldicarb co-treated with phorbol] (PMID 16049479)
- UNC-10 protein affects the susceptibility to Aldicarb (PMID 16049479)
- UNC-115 gene mutant form results in decreased susceptibility to [Aldicarb co-treated with phorbol] (PMID 16049479)
- UNC-17 gene mutant form results in decreased susceptibility to Aldicarb (PMID 22560997)
- UNC-17 protein affects the susceptibility to Aldicarb (PMID 16049479)
- UNC-18 protein affects the susceptibility to Aldicarb (PMID 16049479)
- UNC-2 gene mutant form results in decreased susceptibility to Aldicarb (PMID 12878695)
- UNC-2 protein affects the susceptibility to Aldicarb (PMID 16049479)
- UNC-31 gene mutant form results in decreased susceptibility to Aldicarb (PMID 15044551)
- UNC-31 gene mutant form results in decreased susceptibility to [Aldicarb co-treated with phorbol] (PMID 16049479)
- UNC-31 protein affects the susceptibility to Aldicarb (PMID 16049479)
- UNC-36 protein affects the susceptibility to Aldicarb (PMID 16049479)
- UNC-64 gene mutant form results in decreased susceptibility to Aldicarb (PMID 11747813, 15044551, 16522630)
- UNC-64 gene mutant form results in increased susceptibility to Aldicarb (PMID 16522630)
- UNC-68 protein affects the susceptibility to Aldicarb (PMID 16049479)
- UNC-7 protein results in increased susceptibility to Aldicarb (PMID 21489288)
- UNC-78 protein affects the susceptibility to Aldicarb (PMID 16049479)
- VPS-20 protein affects the susceptibility to Aldicarb (PMID 16049479)
- VPS-26 protein affects the susceptibility to Aldicarb (PMID 16049479)
- VPS-32.2 protein affects the susceptibility to Aldicarb (PMID 16049479)
- VPS-4 protein affects the susceptibility to Aldicarb (PMID 16049479)
- WDFY-2 protein affects the susceptibility to Aldicarb (PMID 16049479)
- WDR-23 protein affects the susceptibility to Aldicarb (PMID 23555279, 30782598)
- WWP-1 protein affects the susceptibility to Aldicarb (PMID 16049479)
- Y4C6A.1 protein affects the susceptibility to Aldicarb (PMID 16049479)
- Y69E1A.3 protein affects the susceptibility to Aldicarb (PMID 16049479)
- ZIG-7 protein affects the susceptibility to Aldicarb (PMID 16049479)

Effects on cell and tissue processes:
- Aldicarb results in decreased locomotion involved in locomotory behavior (PMID 30782598)
- arsenite inhibits the reaction [Aldicarb results in decreased locomotion involved in locomotory behavior] (PMID 30782598)
- DAF-2 protein affects the reaction [arsenite inhibits the reaction [Aldicarb results in decreased locomotion involved in locomotory behavior]] (PMID 30782598)
- DAF-2 protein affects the reaction [WDR-23 protein affects the reaction [Aldicarb results in decreased locomotion involved in locomotory behavior]] (PMID 30782598)
- EGL-15 protein affects the reaction [arsenite inhibits the reaction [Aldicarb results in decreased locomotion involved in locomotory behavior]] (PMID 30782598)
- EGL-15 protein affects the reaction [SKN-1 protein affects the reaction [Aldicarb results in decreased locomotion involved in locomotory behavior]] (PMID 30782598)
- EGL-15 protein affects the reaction [SPHK-1 protein affects the reaction [Aldicarb results in decreased locomotion involved in locomotory behavior]] (PMID 30782598)
- EGL-17 protein affects the reaction [arsenite inhibits the reaction [Aldicarb results in decreased locomotion involved in locomotory behavior]] (PMID 30782598)
- EGL-17 protein affects the reaction [LET-756 protein affects the reaction [arsenite inhibits the reaction [Aldicarb results in decreased locomotion involved in locomotory behavior]]] (PMID 30782598)
- LET-756 protein affects the reaction [Aldicarb results in decreased locomotion involved in locomotory behavior] (PMID 30782598)
- LET-756 protein affects the reaction [arsenite inhibits the reaction [Aldicarb results in decreased locomotion involved in locomotory behavior]] (PMID 30782598)
- PMK-1 protein affects the reaction [Aldicarb results in decreased locomotion involved in locomotory behavior] (PMID 30782598)
- SEM-5 protein affects the reaction [Aldicarb results in decreased locomotion involved in locomotory behavior] (PMID 30782598)
- SKN-1 protein affects the reaction [Aldicarb results in decreased locomotion involved in locomotory behavior] (PMID 30782598)
- SOC-1 protein affects the reaction [arsenite inhibits the reaction [Aldicarb results in decreased locomotion involved in locomotory behavior]] (PMID 30782598)
- SOC-2 protein affects the reaction [Aldicarb results in decreased locomotion involved in locomotory behavior] (PMID 30782598)
- SOC-2 protein affects the reaction [arsenite inhibits the reaction [Aldicarb results in decreased locomotion involved in locomotory behavior]] (PMID 30782598)
- SOS-1 protein affects the reaction [arsenite inhibits the reaction [Aldicarb results in decreased locomotion involved in locomotory behavior]] (PMID 30782598)
- SPHK-1 protein affects the reaction [Aldicarb results in decreased locomotion involved in locomotory behavior] (PMID 30782598)
- WDR-23 protein affects the reaction [Aldicarb results in decreased locomotion involved in locomotory behavior] (PMID 30782598)
- Aldicarb results in increased muscle contraction, in Torso, Muscles (PMID 33176172)
- Aldicarb results in increased muscle contraction, in Pharynx (PMID 33176172)
- Aldicarb results in decreased pharyngeal pumping, in Pharynx (PMID 33176172)
